Pathway figure: Assessing the Link between Diabetic Metabolic Dysregulation and Breast Cancer Progression
Paper: Assessing the Link between Diabetic Metabolic Dysregulation and Breast Cancer Progression. Samrein B. M. Ahmed, et al. Int J Mol Sci. 2023 Jul;24(14):11816. PMC10380477, F1
Automatic matches of the figure's words to Homo sapiens gene names (unchecked): AKT1, AKT2, AKT3, PIK3CA, PIK3CB, PIK3CD, PIK3CG, PIK3R3, PIK3R4, PIK3R5, PIK3R6, PIK3R1, PIK3R2, SLC2A4, DECR1

Caption: Glucose metabolism. In response to insulin, Phosphoinositide 3-kinase (PI3K)/Akt pathway is stimulated; this leads to glucose transporter 4 (GLUT4) translocating to the membrane. GLUT4 allows the influx of glucose. Glucose is first phosphorylated at carbon 6 to give glucose 6-phosphate, which is going to act as a precursor to glycolysis and pentose phosphate pathway (PPP). Glycolysis gives 2 pyruvate molecules that are going to be decarboxylated to result in 2 acetyl-CoA molecules. Acetyl-CoA is the main driver for tricarboxylic cycle (TCA) that produces NADH and FADH2. NADH and FADH2 join oxidative phosphorylation (OXPHOS) to produce paramount energy. Glycolysis produces less energy production and lactic acid. PPP is the pathway that produces ribose 5-phospahate, which is key in nucleotide biosynthesis. Nucleotides are the building blocks for nucleic acids, which are the vital element in cell proliferation and gene expression. PPP also produces NADPH, which is important in glutathione antioxidant system. Glutathione system upregulation is one of the resistant mechanisms adopted by cancer cells to resist radio- and chemotherapy. The diagram is adapted from [] and created with BioRender.com.
